Cellular responses to stress

Organism: Homo sapiens
Source: Reactome R-HSA-2262752; GO: cellular response to stress (GO:0033554)

Cells are subject to external molecular and physical stresses such as foreign molecules that perturb metabolic or signaling processes, and changes in temperature or pH. Cells are also subject to internal molecular stresses such as production of reactive metabolic byproducts. The ability of cells and tissues to modulate molecular processes in response to such stresses is essential to the maintenance of tissue homeostasis (Kultz 2005). Specific stress-related processes annotated here are cellular response to hypoxia, cellular response to heat stress, cellular senescence, HSP90 chaperone cycle for steroid hormone receptors (SHR) in the presence of ligand, response of EIF2AK1 (HRI) to heme deficiency, heme signaling, cellular response to chemical stress, cellular response to starvation, and unfolded protein response.
References, PMID: 15709958

Part of: Cellular responses to stimuli
Contains the pathways:
- Cellular response to hypoxia
- Cellular response to heat stress
- Response of EIF2AK1 (HRI) to heme deficiency
- Unfolded Protein Response (UPR)
- Cellular response to mitochondrial stress
- Cellular Senescence
- Cellular response to starvation
- Heme signaling
- Mitochondrial unfolded protein response (UPRmt)
- Cellular response to chemical stress
- HSP90 chaperone cycle for SHRs

Genes (sub-pathways included) (772): AAAS, ABCC1, ABCC3, ABCF2, ABCG2, ACADVL, ACD, ACTR10, ACTR1A, ADD1, ADRM1, AGO1, AGO3, AGO4, AJUBA, AKT1, AKT1S1, AKT2, AKT3, ALB, AMER1, ANAPC1, ANAPC10, ANAPC11, ANAPC15, ANAPC16, ANAPC2, ANAPC4, ANAPC5, ANAPC7, APOA1, APOB, AQP8, AR, AREG, ARFGAP1, ARNT, ASF1A, ASNS, ATF2, ATF3, ATF4, ATF5, ATF6, ATF6B, ATM, ATOX1, ATP6V0B, ATP6V0C, ATP6V0D1, ATP6V0D2, ATP6V0E1, ATP6V0E2, ATP6V1A, ATP6V1B1, ATP6V1B2, ATP6V1C1, ATP6V1C2, ATP6V1D, ATP6V1E1, ATP6V1E2, ATP6V1F, ATP6V1G1, ATP6V1G2, ATP6V1G3, ATP6V1H, ATP7A, ATR, BACH1, BAG1, BAG2, BAG3, BAG4, BAG5, BCL2, BCL2L1, BLVRA, BLVRB, BMAL1, BMI1, BRCA1, BTRC, CA9, CABIN1, CALR, CAMK2A, CAMK2B, CAMK2D, CAMK2G, CAPZA1, CAPZA2, CAPZA3, CAPZB, CARM1, CASTOR1, CASTOR2, CAT, CBX2, CBX4, CBX6, CBX8, CCAR2, CCL2, CCNA1, CCNA2, CCNE1, CCNE2, CCS, CDC16, CDC23, CDC26, CDC27, CDK2, CDK4, CDK6, CDKN1A, CDKN1B, CDKN2A, CDKN2B, CDKN2C, CDKN2D, CEBPB, CEBPG, CHAC1, CHD6, CHD9, CITED2, CLEC1B, CLOCK, COL4A6, COX1, COX2, COX3, COX4I1, COX4I2, COX5A, COX5B, COX6A1, COX6A2, COX6B1, COX6B2, COX6C, COX7A1, COX7A2, COX7A2L, COX7B, COX7C, COX8A, COX8C, COXFA4, CREB1, CREB3, CREB3L1, CREB3L2, CREB3L3, CREB3L4, CREBBP, CREBRF, CRTC1, CRTC2, CRTC3, CRYAB, CRYBA4, CSNK2A1, CSNK2A2, CSNK2B, CTDSP2, CUL1, CUL2, CUL3, CUL7, CXCL8, CXXC1, CYBA, CYBB, CYCS, DCP2, DCSTAMP, DCTN1, DCTN2, DCTN3, DCTN4, DCTN5, DCTN6, DDIT3, DDX11, DEDD2, DEFA5, DELE1, DEPDC5, DIS3, DNAJA1, DNAJA2, DNAJA4, DNAJB1, DNAJB11, DNAJB6, DNAJB9, DNAJC2, DNAJC3, DNAJC7, DPP3, DYNC1H1, DYNC1I1, DYNC1I2, DYNC1LI1, DYNC1LI2, DYNLL1, DYNLL2, E2F1, E2F2, E2F3, EDEM1, EED, EEF1A1, EGF, EGLN1, EGLN2, EGLN3, EHMT1, EHMT2, EIF2AK1, EIF2AK3, EIF2AK4, EIF2S1, EIF2S2, EIF2S3, ELOB, ELOC, EP300, EP400, EPAS1, EPO, ERF, ERN1, ERO1A, ESR1, ETS1, ETS2, EXOSC1, EXOSC2, EXOSC3, EXOSC4, EXOSC5, EXOSC6, EXOSC7, EXOSC8, EXOSC9, EXTL1, EXTL2, EXTL3, EZH2, FABP1, FAU, FBXL17, FKBP14, FKBP4, FKBP5, FLCN, FNIP1, FNIP2, FOS, FOXO3, FZR1, G6PD, GCLC, GCLM, GCN1, GFPT1, GML, GOSR2, GPX1, GPX2, GPX3, GPX5, GPX6, GPX7, GPX8, GRB10, GRIK1-AS2, GSK3A, GSK3B, GSR, GSTA1, GSTA3, GSTP1, H1-0, H1-1, H1-2, H1-3, H1-4, H1-5, H2AB1, H2AC14, H2AC18, H2AC20, H2AC4, H2AC6, H2AC7, H2AJ, H2AX, H2AZ2, H2BC1, H2BC11, H2BC12, H2BC12L, H2BC13, H2BC14, H2BC15, H2BC17, H2BC21, H2BC26, H2BC3, H2BC4, H2BC5, H2BC9, H3-3A, H3-4, H3C1, H3C15, H4C1, HBA1, HBB, HDAC3, HDAC6, HDGF, HELZ2, HERPUD1, HIF1A, HIF1AN, HIF3A, HIGD1A, HIGD1C, HIKESHI, HIRA, HM13, HMGA1, HMGA2, HMOX1, HMOX2, HSBP1, HSBP2, HSF1, HSP90AA1, HSP90AB1, HSP90B1, HSPA12A, HSPA12B, HSPA13, HSPA14, HSPA1A, HSPA1B, HSPA1L, HSPA2, HSPA4, HSPA4L, HSPA5, HSPA6, HSPA7, HSPA8, HSPA9, HSPB1, HSPB2, HSPB8, HSPD1, HSPE1, HSPH1, HTRA2, HYOU1, ID1, IDH1, IFNB1, IGFBP1, IGFBP7, IL1A, IL6, IL8, IMPACT, ITFG2, J01866, JUN, KAT5, KDELR3, KDM6B, KEAP1, KHSRP, KICS2, KLHDC3, KPTN, LAMTOR1, LAMTOR2, LAMTOR3, LAMTOR4, LAMTOR5, LIMD1, LMNA, LMNB1, LONP1, LY96, M11167, MAFG, MAFK, MAP1LC3B, MAP2K3, MAP2K4, MAP2K6, MAP2K7, MAP3K5, MAP4K4, MAPK1, MAPK10, MAPK11, MAPK14, MAPK3, MAPK7, MAPK8, MAPK9, MAPKAPK2, MAPKAPK3, MAPKAPK5, MBTPS1, MBTPS2, MDM2, MDM4, ME1, MED1, MEF2C, MEF2D, MINK1, MIOS, MIR155, MIR196A1, MIR24-1, MIR24-2, MIR98, MIRLET7B, MIRLET7C, MLST8, MOV10, MRE11, MRPL18, MTOR, MUL1, MYC, MYDGF, NBN, NCF1, NCF2, NCF4, NCOA1, NCOA2, NCOA6, NCOR1, NCOR2, NDC1, NFE2L2, NFKB1, NFYA, NFYB, NFYC, NLRP3, NOTCH1, NOX4, NOX5, NPAS2, NPLOC4, NPRL2, NPRL3, NQO1, NR1D1, NR3C1, NR3C2, NRF1, NRIP1, NUDT2, NUP107, NUP133, NUP153, NUP155, NUP160, NUP188, NUP205, NUP210, NUP214, NUP35, NUP37, NUP42, NUP43, NUP50, NUP54, NUP58, NUP62, NUP85, NUP88, NUP93, NUP98, OMA1, P4HB, PALB2, PARN, PDGFA, PDIA5, PDIA6, PGD, PGR, PGRMC2, PHB2, PHC1, PHC2, PHC3, PLA2G4B, POM121, POM121C, POT1, PPARA, PPARGC1A, PPP1R15A, PPP2R5B, PRDX1, PRDX2, PRDX3, PRDX5, PRDX6, PREB, PRKAA2, PRKCD, PRKCI, PSMA1, PSMA2, PSMA3, PSMA4, PSMA5, PSMA6, PSMA7, PSMB1, PSMB2, PSMB3, PSMB4, PSMB5, PSMB6, PSMB7, PSMC1, PSMC2, PSMC3, PSMC4, PSMC5, PSMC6, PSMD1, PSMD11, PSMD12, PSMD13, PSMD14, PSMD2, PSMD3, PSMD6, PSMD7, PSMD8, PTGES3, PTK6, RAD50, RAE1, RAI1, RANBP2, RB1, RBBP4, RBBP7, RBX1, RELA, RHEB, RING1, RLN1, RNF2, RORA, RPA1, RPA2, RPA3, RPL10, RPL10A, RPL10L, RPL11, RPL12, RPL13, RPL13A, RPL14, RPL15, RPL17, RPL18, RPL18A, RPL19, RPL21, RPL22, RPL22L1, RPL23, RPL23A, RPL24, RPL26, RPL26L1, RPL27, RPL27A, RPL28, RPL29, RPL3, RPL30, RPL31, RPL32, RPL34, RPL35, RPL35A, RPL36, RPL36A, RPL36AL, RPL37, RPL37A, RPL38, RPL39, RPL39L, RPL3L, RPL4, RPL41, RPL5, RPL6, RPL7, RPL7A, RPL8, RPL9, RPLP0, RPLP1, RPLP2, RPS10, RPS11, RPS12, RPS13, RPS14, RPS15, RPS15A, RPS16, RPS17, RPS18, RPS19, RPS19BP1, RPS2, RPS20, RPS21, RPS23, RPS24, RPS25, RPS26, RPS27, RPS27A, RPS27L, RPS28, RPS29, RPS3, RPS3A, RPS4X, RPS4Y1, RPS4Y2, RPS5, RPS6, RPS6KA1, RPS6KA2, RPS6KA3, RPS7, RPS8, RPS9, RPSA, RPTOR, RRAGA, RRAGB, RRAGC, RRAGD, RXRA, SAMTOR, SCMH1, SEC13, SEC31A, SEH1L, SEM1, SERP1, SERPINH1, SESN1, SESN2, SH3BP4, SHC1, SIN3A, SIN3B, SIRT1, SIRT3, SKP1, SKP2, SLC38A9, SLC46A1, SLC7A11, SMARCD3, SOD1, SOD2, SOD3, SP1, SQSTM1, SRPRA, SRPRB, SRXN1, SSR1, ST13, STAP2, STAT3, STIP1, STOML2, SULT1A3, SUZ12, SYVN1, SZT2, TALDO1, TATDN2, TBL1X, TBL1XR1, TCIRG1, TERF1, TERF2, TERF2IP, TFDP1, TFDP2, TGS1, TINF2, TKT, TLN1, TLR4, TNFRSF21, TNIK, TNRC6A, TNRC6B, TNRC6C, TP53, TPP1, TPR, TRIB3, TRIM21, TSPYL2, TXN, TXN2, TXNIP, TXNRD1, TXNRD2, UBA52, UBB, UBC, UBE2C, UBE2D1, UBE2D2, UBE2D3, UBE2E1, UBE2S, UBN1, UBXN7, UFD1, V00589, VCP, VEGFA, VENTX, VHL, WDR24, WDR59, WFS1, WIPI1, WTIP, X03205, XBP1, XPO1, YIF1A, YME1L1, YWHAE, ZBTB17
Hepatitis B virus genes: X